[10]-Gingerol
KEGG compound C17496
Also called: (10)-Gingerol

Properties
- Formula: C21H34O4
- Exact mass: 350.2457
- Mol weight: 350.49

Classification
- Lipids > PK  Polyketides > PK15 Phenolic lipids > PK1502 Alkyl catechols and derivatives

Cross-references
- CAS: 23513-15-7
- PubChem: 96023842
- KNApSAcK: C00031474
- NIKKAJI: J263.993I
